Protein: RIPK1 (receptor interacting serine/threonine kinase 1)
Organism: Homo sapiens
Source: PhosphoSitePlus regulatory sites
Protein type: EC 2.7.11.1; KINASE; Kinase, protein; Protein kinase, Ser/Thr (non-receptor); Protein kinase, TKL
UniProt: Q13546

Modified sites with a known effect (13):
- S25 phosphorylation: LESAELDsGGFGKVS | domain PK_Tyr_Ser-Thr | function: molecular association, regulation; enzymatic activity, inhibited; phosphorylation | process: apoptosis, inhibited | protein binding: FADD (induced); CASP8 (induced) | note: inhibits autophosphorylation at S166 | PMID 34862394
- K115 ubiquitylation: MSTPLSVkGRIILEI | domain PK_Tyr_Ser-Thr | function: phosphorylation | process: transcription, induced; signaling pathway regulation | note: induces necroptotic cell death signaling | PMID 27518435
- K140 ubiquitylation: GVIHKDLkPENILVD | domain PK_Tyr_Ser-Thr | process: carcinogenesis, induced; cell growth, induced; apoptosis, inhibited; transcription, induced | note: TRIM21 affected the expression of the target genes of NF-kB R but not in PPDPF knockdown cells | PMID 37027301
- S161 phosphorylation: IADLGLAsFKMWSKL | domain PK_Tyr_Ser-Thr | function: enzymatic activity, induced | note: necroptosis regulation | PMID 18408713
- S166 phosphorylation: LASFKMWsKLNNEEH | domain PK_Tyr_Ser-Thr | function: molecular association, regulation; enzymatic activity, inhibited; phosphorylation; enzymatic activity, induced | process: apoptosis, induced | protein binding: FADD (induced); CASP8 (induced) | PMID 33273695; 33469115; 34965934; 35256774; 36356302
- K316 ubiquitylation: SNENAVVkRMQSLQL | function: protein degradation | note: degradation and inhibited necroptosis | PMID 35711363
- S320 phosphorylation: AVVKRMQsLQLDCVA | function: molecular association, regulation; enzymatic activity, inhibited | process: apoptosis, inhibited | protein binding: FADD (disrupted) | PMID 28506461; 34965934
- D324 caspase cleavage: RMQSLQLdCVAVPSS | function: activity, inhibited | process: apoptosis, induced | note: blockage of TNF-induced NF-kB activation | PMID 10521396
- S357 phosphorylation: GMGPVEEsWFAPSLE | function: molecular association, regulation | process: apoptosis, inhibited | protein binding: RIPK3 (disrupted) | PMID 32320653
- K377 ubiquitylation: NEPSLQSkLQDEANY | function: protein degradation; molecular association, regulation; protein processing; enzymatic activity, inhibited; phosphorylation; enzymatic activity, induced | process: carcinogenesis, induced; cell growth, induced; apoptosis, inhibited; transcription, induced; transcription, inhibited; signaling pathway regulation | protein binding: IKKB (induced); TAK1 (induced); TAB2 (induced); MCU (induced); FADD (induced); IKKG (induced) | PMID 16543241; 16603398; 21419663; 21613257; 23770847; 27270888; 29531160
- K530 acetylation: PPTDESIkYTIYNST | domain RHIM | function: molecular association, regulation | protein binding: RIPK3 (disrupted) | PMID 23201684
- K604 ubiquitylation: HWKNCARkLGFTQSQ | domain Death | function: protein degradation | note: degradation and inhibited necroptosis | PMID 35711363
- K627 ubiquitylation: ERDGLKEkVYQMLQK | domain Death | function: protein degradation; ubiquitination; enzymatic activity, induced | process: apoptosis, induced | protein binding: FADD (induced); CASP8 (induced) | note: Ripk1 K612R/K612R mice develop adult-onset intestinal in?ammation and splenomegaly, antibiotics rescues spontaneous gut in?ammation of RIPK1 K612R mutant mice;  RDA  (RIPK1 kinase dependent apoptosis) and necroptosis in response to TNFR1 signaling, p-IKKa/?, p-ERK1/2, p-JNK, and p-P38 were decreased in TNFa stimulated Ripk1K612R/K612R MEFs ; K627 localized in DD is a key ubiquitination site that can regulate the overall ubiquitination pattern of RIPK; cells stimulated by T/S and T/5Z-7; degradation and inhibited necroptosis;   K627 in hRIPK1 is important for RIPK1 homodimerization | PMID 33311474; 35711363
